Organism: Legionella pneumophila (strain Paris)

Sub-pathway: AMP from ADP
Step 1 of 1: Adenylate kinase, gene adk (lpp1366), UniProt Q5X5F4, EC 2.7.4.3
  AMP + ATP = 2 ADP [RHEA:12973]
  Location: Cytoplasm
  Function: Catalyzes the reversible transfer of the terminal phosphate group between ATP and AMP. Plays an important role in cellular energy homeostasis and in adenine nucleotide metabolism.
  Evidence for the pathway: by sequence model

Pathway: AMP biosynthesis via salvage pathway (purine metabolism) in Legionella pneumophila (strain Paris).
